Candidate Homo sapiens genes, from OCR of the figure and alias matching: MTOR, CGAS, RELA, ISG15, MX2, MX1, OAS2, OAS3, CDH1, CDH5
Candidate Mus musculus genes, from OCR of the figure and alias matching: Mtor, Cgas, Rela, Isg15, Mx2, Mx1, Oas2, Oas3, Cdh1, Cdh5

Caption: Proposed mechanism of action of fenofibrate in irradiated HCAECs in-vitro.Irradiation reduced NO signalling via inactivation of the PI3K–AKT–eNOS pathway, whereas fenofibrate reactivated this pathway and restored NO production (A). Consistent with this, irradiation increased ROS generation, NOX activity, MDA levels, and 3-NT levels, while fenofibrate mitigated this effect (B). Irradiation also triggered an inflammatory response, which was counteracted by fenofibrate (C). The released cytokines contribute to inflammation, changes in cytoskeleton organisation and initiation of EndMT, and fenofibrate effectively attenuated the processes (D). Alterations in the pathways described above play a crucial role in the remodelling of vascular endothelial cells involved in the initiation and progression of atherosclerosis. Fenofibrate acts to reduce or restore the effects of irradiation on these pathways (E–F). Solid lines indicate correlations validated in this study, while dashed lines indicate unvalidated correlations
Paper: Fenofibrate attenuates the adverse effects of radiation on endothelial cells through modulation of ROS-NO signalling and inflammation. Omar Elsaeed, et al. Redox Biol. 2026 Feb;89(NA). PMC12808506, F8
Pathway figure: Action of fenofibrate in irradiated HCAECs in-vitro
